Metabolic engineering of a synergistic pathway for n-butanol production in Saccharomyces cerevisiae
Metabolic engineering of a synergistic pathway for n-butanol production in Saccharomyces cerevisiae. Shuobo Shi, et al. Sci Rep. 2016;6:25675. PMC4861978, F1

The n-butanol biosynthesis pathway via threonine was relocalized in cytoplasm (A) or mitochondria (B). Single and double arrows represent single and multiple enzymatic steps respectively. The broken line indicates the transport of chemicals between mitochondria and cytosol. Relocalized reactions in (B) were highlighted with red. The information on the biochemical pathways and enzyme locations was from previous literature. L-aspartyl-4-P: 4-phospho-L-aspartate; Homoserine-P: O-phospho-L-homoserine; KDCs: keto-acid decarboxylases; ADHs: alcohol dehydrogenases.

Text mining of the figure suggests these Homo sapiens genes: THRB, CD5, TRIM13, WDTC1, SRR
